Curated chemical-gene interactions, Comparative Toxicogenomics Database
Organism: Homo sapiens

The compound results in decreased expression of protein:
- CCNB1, CDC25C, CDK1 (PMID 23620807)

The compound results in increased expression of protein:
- CHEK1 (PMID 23620807)

Effects on cell and tissue processes:
- the compound results in increased cellular response to reactive oxygen species, in Human Umbilical Vein Endothelial Cells (PMID 23620807)
- the compound results in increased mitotic G2/M transition checkpoint, in Human Umbilical Vein Endothelial Cells (PMID 23620807)
- the compound results in increased negative regulation of mitochondrial membrane potential, in Human Umbilical Vein Endothelial Cells (PMID 23620807)
- the compound results in increased negative regulation of superoxide dismutase activity, in Human Umbilical Vein Endothelial Cells (PMID 23620807)
- the compound results in increased positive regulation of apoptotic process, in Human Umbilical Vein Endothelial Cells (PMID 23620807)
- the compound results in increased positive regulation of cell death, in Human Umbilical Vein Endothelial Cells (PMID 23620807)

Compound: Silicon Compounds (MeSH D017655)
